Reaction: ADP:polyphosphate phosphotransferase
KEGG reaction R12633

Equation:
ADP + Polyphosphate <=> AMP + Polyphosphate

Compounds:
- ADP (C00008, C10H15N5O10P2)
- AMP (C00020, C10H14N5O7P)
- Polyphosphate (C00404, H4P2O7(HPO3)n)

Enzymes:
- AMP-polyphosphate phosphotransferase (EC 2.7.4.33)
